Insights into the Role of Oxidative Stress in Ovarian Cancer
Insights into the Role of Oxidative Stress in Ovarian Cancer. Dan-Ni Ding, et al. Oxid Med Cell Longev. 2021;2021:8388258. PMC8516553, F4

Transduction mechanism of the OS-mediated PI3K/AKT/mTOR signaling pathway in OC. Growth factors interact with receptor tyrosine kinase (RTK) leading to PI3K activation, which can be inhibited by PTP [, ]. Fully activated PI3K phosphorylates phosphatidylinositol bisphosphate (PIP2) to phosphatidylinositol trisphosphate (PIP3). This conversion results in the activation of AKT by phosphorylation of its kinase domain (Thr308) by PDK1 and phosphorylation of its C-terminal domain (Ser473) by PDK2. AKT can further activate mTOR, which includes mTOR complex 1 (mTORC1) and mTORC2. Activation of mTORC1 leads to cell survival, growth, and angiogenesis, while mTORC2 has been implicated in cytoskeleton formation and cell survival [, ]. PTEN reverses the effects of PI3K by dephosphorylating PIP3 []. ROS can inhibit the activity of PTP and PTEN by oxidizing cysteine residues, thus activating the PI3K/AKT/mTOR pathway [–] leading to the proliferation, migration, and chemotherapy resistance in OC.

Automatic matches of the figure's words to Homo sapiens gene names (unchecked): SLC25A3, REG1A, PTPRU, ANGPT1, ANGPT2, ANGPT4, AREG, BDNF, CSF1, EFNA1, EFNA2, EFNA3, EFNA4, EFNA5, EGF, EREG, FGF1, FGF10, FGF16, FGF17, FGF18, FGF19, FGF2, FGF20, FGF21, FGF22, FGF23, FGF3, FGF4, FGF5, FGF6, FGF7, FGF8, FGF9, FLT3LG, HGF, IGF1, IGF2, INS, KITLG, NGF, NTF3, NTF4, PDGFA, PDGFB, PDGFC, PDGFD, PGF, TGFA, VEGFA, VEGFB, VEGFC, VEGFD, PIK3CA, PIK3CB, PIK3CD, PIK3CG, PIK3R3, PIK3R4, PIK3R5, PIK3R6, PIK3R1, PIK3R2, PTEN, AKT1, AKT2, AKT3, PDK2, MAPKAP1, MTOR, RICTOR, MLST8
